Noc1p/Noc2p complex
Organism: Saccharomyces cerevisiae S288C
Source: CYC2008 curated catalogue

Subunits:
MAK21
NOC2

Method: Affinity Capture-Western
References: PMID 11371346